MIR181C (Homo sapiens): relations recorded in Comparative Toxicogenomics Database

MIR181C is affected by Arsenic Trioxide [PMID 22072212]; Resveratrol [PMID 21203465, 22016468]; Silver [PMID 24974767]; all-trans-retinoic acid [PMID 18941112]; amphotericin B [PMID 28534445]; benzo[a]pyrene [PMID 27901495]; hydrogen peroxide [PMID 26339600]; progesterone [PMID 22950660]; sodium arsenite [PMID 24431212, 32068019, 34032870]; toluene [PMID 28245982]; tunicamycin [PMID 29453283].